Lenacapavir sodium (JAN/USAN)
KEGG drug D12162
Also called: Sunlenca (TN)

[Properties]
Formula: C39H31ClF10N7O5S2. Na
Exact mass: 989.1255
Mol weight: 990.27

[Efficacy]
Antiviral, HIV-1 capsid protein inhibitor

[Diseases]
HIV-1 infection

[Targets]
HIV-1 capsid protein

[Pathways of the targets]
Viral genome structure (ko03230)
Viral life cycle - HIV-1 (ko03250)
Virion - Human immunodeficiency virus (ko03260)

[Metabolism]
Enzyme: UGT1A1, CYP3A
Transporter: ABCB1

[Class]
Antiviral
DG03107  Anti-HIV agent
Metabolizing enzyme substrate
DG01633  CYP3A/CYP3A4 substrate
DG02924  UGT substrate
DG03183  UGT1A1 substrate
Transporter substrate
DG01665  ABCB1 substrate

[Classification]
Anatomical Therapeutic Chemical (ATC) classification > J ANTIINFECTIVES FOR SYSTEMIC USE > J05 ANTIVIRALS FOR SYSTEMIC USE > J05A DIRECT ACTING ANTIVIRALS > J05AX Other antivirals > J05AX31 Lenacapavir
USP drug classification > Antivirals > Anti-HIV Agents, Other > Lenacapavir
Therapeutic category of drugs in Japan > 6  Agents against pathologic organisms and parasites > 62  Chemotherapeutics > 625  Antivirals > 6250  Antivirals
Drug groups > Antiviral > DG03107  Anti-HIV agent > DG03165  Lenacapavir
Drug groups > Metabolizing enzyme substrate > DG01633  CYP3A/CYP3A4 substrate > DG03165  Lenacapavir
Drug groups > Metabolizing enzyme substrate > DG02924  UGT substrate > DG03183  UGT1A1 substrate > DG03165  Lenacapavir
Drug groups > Transporter substrate > DG01665  ABCB1 substrate > DG03165  Lenacapavir
Drug classes > Antiviral > DG03107  Anti-HIV agent
Antimicrobials > Antivirals > Entry, fusion or uncoating inhibitor > HIV core protein inhibitor
New drug approvals in the USA [br08319.html] > New molecular entities and new therapeutic biological products
New drug approvals in Europe [br08329.html] > European public assessment reports (EPAR) authorised medicine
New drug approvals in Japan [br08318.html] > Drugs with new active ingredients
New drug approvals in the USA, Europe and Japan [br08328.html] > Approval dates by FDA, EMA and PMDA
Drug metabolizing enzymes and transporters [br08309.html] > Drug metabolizing enzymes
Drug metabolizing enzymes and transporters [br08309.html] > Drug transporters

[Comment]
Treatment of HIV-1 infection
Therapeutic category: 6250
ATC code: J05AX31
Chemical structure group: DG03165
Product (DG03165): D12162<JP/US>

[Cross-references]
CAS: 2283356-12-5
PubChem: 497620575
